Demethylphosphinothricin
KEGG compound C17962
Also called: (2S)-2-Amino-4-(hydroxyphosphinyl)butanoic acid

[Properties]
Formula: C4H10NO4P
Exact mass: 167.0347
Mol weight: 167.10

[Reactions]
Demethylphosphinothricin + Acetyl-CoA <=> N-Acetyldemethylphosphinothricin + CoA (R08871, EC 2.3.1.183)
Deamino-alpha-keto-demethylphosphinothricin <=> Demethylphosphinothricin (R08877)

[Pathways]
Phosphonate and phosphinate metabolism (map00440)
Biosynthesis of secondary metabolites (map01110)

[Classification]
Lipids > FA  Fatty acyls > FA01 Fatty Acids and Conjugates > FA0110 Amino fatty acids

[Cross-references]
CAS: 85178-62-7
PubChem: 96024182
